Pathway: N-acetylneuraminate degradation
Organism: Streptococcus equi subsp. zooepidemicus (strain MGCS10565)

Class: Amino-sugar metabolism

Sub-pathway: D-fructose 6-phosphate from N-acetylneuraminate
Step 5 of 5: Glucosamine-6-phosphate deaminase, gene nagB (Sez_0658), UniProt B4U206, EC 3.5.99.6
  alpha-D-glucosamine 6-phosphate + H2O = beta-D-fructose 6-phosphate + NH4(+) [RHEA:12172]
  Function: Catalyzes the reversible isomerization-deamination of glucosamine 6-phosphate (GlcN6P) to form fructose 6-phosphate (Fru6P) and ammonium ion.
  Evidence for the pathway: by sequence model
